A biosynthetic gene cluster
Organism: uncultured bacterium (NCBI taxon 77133)
Biosynthetic class: other
Locus: MT026194.1, positions 1-14982
Annotation: completeness unknown, quality questionable.

Genes, in cluster order
- mgb1 (mgb_00001, QIJ55914.1; 157 aa, + strand): hypothetical protein
- mgb2 (mgb_00002, QIJ55915.1; 171 aa, - strand): dTDP-4-dehydrorhamnose 3,5-epimerase. predicted role: biosynthetic, additional; domains dTDP_sugar_isom
- mgb3 (mgb_00003, QIJ55916.1; 198 aa, + strand): hypothetical protein
- mgb4 (mgb_00004, QIJ55917.1; 361 aa, - strand): CDP-glucose 4,6-dehydratase. predicted role: biosynthetic, additional; domain order NAD_binding_4
- mgb5 (mgb_00005, QIJ55918.1; 256 aa, - strand): glucose-1-phosphate cytidylyltransferase. predicted role: biosynthetic, additional; domains NTP_transf_3
- mgb6 (mgb_00006, QIJ55919.1; 289 aa, - strand): GDP-6-deoxy-D-mannose reductase. predicted role: biosynthetic, additional; domains RmlD_sub_bind
- mgb7 (mgb_00007, QIJ55920.1; 290 aa, - strand): glycosyltransferase. predicted role: biosynthetic, additional; domains Glycos_transf_2
- mgb8 (mgb_00008, QIJ55921.1; 330 aa, + strand): glycosyltransferasein. predicted role: biosynthetic, additional; domains Glycos_transf_2
- mgb9 (mgb_00009, QIJ55922.1; 316 aa, + strand): glycosyltransferase
- mgb10 (mgb_00010, QIJ55923.1; 247 aa, + strand): ubiquinone biosynthesis O-methyltransferase
- mgb11 (mgb_00011, QIJ55924.1; 155 aa, + strand): hypothetical protein
- mgb12 (mgb_00012, QIJ55925.1; 111 aa, - strand): methyltransferase domain containing protein
- mgb13 (mgb_00013, QIJ55926.1; 526 aa, - strand): GDP-mannose-dependent alpha-(1-2)-phosphatidylinositol mannosyltransferase. predicted role: biosynthetic, additional; domains Glycos_transf_1
- mgb_00014 (QIJ55927.1; 138 aa, - strand): hypothetical protein
- mgb_00015 (QIJ55928.1; 139 aa, + strand): hypothetical protein
- mgb_00016 (QIJ55929.1; 377 aa, + strand): hypothetical protein

References: PMID 32092934, doi:10.3390/md18020124

This cluster makes sarasinoside (MIBiG BGC0002450).

Compounds
- sarasinoside